Reaction: H+ + NADPH + O2 + ent-Kaurene <-> H2O + NADP+ + 3alpha-Hydroxy-ent-kaurene (SABIO-RK)
MetaNetX Reaction: MNXR172675

Oryza sativa: ent-sandaracopimaradiene 3-hydroxylase (EC 1.14.14.70), CYP701A8 (Q0DBF4). Source: CYP701A8: a rice ent-kaurene oxidase paralog diverted to more specialized diterpenoid metabolism (PMID 22247270).
  - NADPH + ent-Kaurene + H+ + O2 => 3alpha-Hydroxy-ent-kaurene + NADP+ + H2O; rate law Michaelis-Menten; recombinant; pH 7.2; concentration(unknown compound) 2.2e-10 M, Km(ent-Kaurene) 7e-06 ± 2e-06 M, kcat 0.022 ± 0.001 s^-1, concentration(ent-Kaurene) 1e-06 to 0.00024 M, kcat/Km(ent-Kaurene) 3000 M^-1 s^-1